One subsystem of Bordbar2011_TissueSpecific-Adipocyte_MetabolicNetwork (BioModels MODEL1111070000), a genome-scale metabolic model of Homo sapiens: 3 reactions and 6 genes.

reaction | equation | compartment | EC | gene rule | PMID
L-alanine transaminase | 2-Oxoglutarate + L-Alanine <=> L-Glutamate + Pyruvate | cytoplasm | 2.6.1.2 | NM_005309.1 or NM_133443.1 | -
aspartate transaminase | 2-Oxoglutarate + L-Aspartate <=> L-Glutamate + Oxaloacetate | cytoplasm | - | NM_002079.1 | -
asparagine synthase (glutamine-hydrolysing) | L-Aspartate + ATP + L-Glutamine + H2O => AMP + L-Asparagine + L-Glutamate + H+ + Diphosphate | cytoplasm | 6.3.5.4 | NM_001673.2 or NM_133436.1 or NM_183356.1 | -

Genes: NM_005309.1, NM_133443.1, NM_001673.2, NM_133436.1, NM_183356.1, NM_002079.1

Subsystem: Alanine and Aspartate Metabolism